Automatic matches of the figure's words to Mus musculus gene names (unchecked): Cbs, H2-S, pc

Caption: Hcy and methylation cycle - Mouse tissue Hcy metabolites. A. Hcy metabolite levels in mouse tissues. Hcy metabolites were measured in six tissues (heart, liver, lung, kidney, spleen, and brain) from C57BL/6 J mice (n = 4, 14–18 weeks of age). Samples were collected and homogenized with 4 M perchloric acid (PCA) solution. Tissues extracts were assessed for Hcy metabolites (Hcy, SAM and SAH) by LC-ESI-MS/MS as described in the materials and methods section. B. Hcy and methylation cycle (Classical) Hcy is generated by Met demethylation and de-adenosylation. Hcy can be removed by the transsulfuration pathway to generate Cysta, Cys, H2S and others by-products, or be remethylated back to Met by receiving a methyl group from the folate cycle and/or Cho-Bet metabolism. Through adenosylation, Hcy can form SAH, a potent inhibitor of nuclear methylation. SAM is converted from Met metabolism in an ATP dependent manner and serves as a methyl donor for PE to PC conversion, which can also come from phosphorylation of Cho, a precursor of Bet. C/D. Hcy and methylation cycle (Liver/Spleen). Representation of tissue specific Hcy-SAH metabolic models.
Paper: Identification of homocysteine-suppressive mitochondrial ETC complex genes and tissue expression profile – Novel hypothesis establishment. Ramon Cueto, et al. Redox Biol. 2018 Jul;17:70-88. PMC6006524, F2
Pathway figure: Hcy and methylation cycle - Mouse tissue Hcy metabolites
